# 5-phytase
EC 3.1.3.72
Class: Hydrolases > Acting on ester bonds > Phosphoric-monoester hydrolases
Systematic name: myo-inositol-hexakisphosphate 5-phosphohydrolase

Reaction:
- myo-inositol hexakisphosphate + H2O = 1L-myo-inositol 1,2,3,4,6-pentakisphosphate + phosphate

Reactions in KEGG:
- Phytic acid + H2O <=> 1L-myo-Inositol 1,2,3,4,6-pentakisphosphate + Orthophosphate (R07583)

Substrates:
- myo-inositol hexakisphosphate; H2O

Products:
- 1L-myo-inositol 1,2,3,4,6-pentakisphosphate; phosphate

Comment:
- The enzyme attacks the product of the above reaction more slowly to yield Ins(1,2,3)P3.

History:
- EC 3.1.3.72 created 2002

References:
- Barrientos L et al. Specificity of hydrolysis of phytic acid by alkaline phytase from lily pollen. Plant Physiol 106:1489-95 (1994) PMID:7846160
